HOOK2 (Homo sapiens): relations recorded in Comparative Toxicogenomics Database
Gene-to-gene relations here were derived automatically, often by joining two papers through a shared chemical. They need not mean that one gene acts on the other.

HOOK2 has its expression controlled by INS [PMID 28628672].
HOOK2 is affected by (+)-catechin [PMID 24763279]; 3-isobutyl-1-methyl-7H-xanthine [PMID 28628672]; 4,4'-sulfonyldiphenol [PMID 28628672]; Aflatoxin B2 alpha [PMID 30157460]; CGP 52608 [PMID 28238834]; N(alpha)-methyl-L-tryptophan [PMID 31054353]; aflatoxin B1 [PMID 30157460]; aristolochic acid A [PMID 33212167]; benzo[a]pyrene [PMID 30157460]; benzo[e]pyrene [PMID 30157460]; bisphenol A [PMID 31601247]; bisphenol F [PMID 28628672]; copper(II) sulfate [PMID 19549813]; cyclosporin A [PMID 25562108, 27989131]; dexamethasone [PMID 28628672]; doxorubicin [PMID 29803840]; ethyl methanesulfonate [PMID 23649840]; indometacin [PMID 28628672]; methapyrilene [PMID 30157460]; methyl methanesulfonate [PMID 23649840]; quercetin [PMID 15221776]; sodium arsenite [PMID 30528433]; sunitinib [PMID 31533062]; temozolomide [PMID 31758290]; tert-butyl hydroperoxide [PMID 15336504].
HOOK2 is affected by valproic acid [PMID 25979313].
HOOK2 is in a complex with RORA.